Type: peptide

Targets:
notch receptor 1 [NOTCH1] (agonist; human; PMID 9315665)
notch receptor 2 [Notch2] (agonist, activation; mouse; PMID 10958687)

Ligand: Jagged2